Schematic representation of some developmental-associated changes in metabolic pathway for silkworm hemolymph especially biosyntheses of skin-pigments, skin, and silk proteins
Developmental Changes for the Hemolymph Metabolome of Silkworm (Bombyx moriL.). Lihong Zhou, et al. J Proteome Res. ;14(5):2331-2347. PMC4576358, F5

Automatic matches of the figure's words to Homo sapiens gene names (unchecked): ABL2, RERE, PC, KAT5, METTL8, ITFG1, TIPRL
